# GudR regulon

Organism: Bacillus licheniformis DSM 13
Source: RegPrecise 3
Regulator type: Transcription factor
Regulation mode: repressor
Size: 6 genes in 1 operons
Method: comparative genomics reconstruction; positions are relative to the first gene's start codon

Regulated operons:
Operon kdgD-kgsD-gudP-gudD-gudR-garD
  Site: TTTATTTGTCTTACAATTAAA at -119 (score 7)
  kdgD (BLi00284): 5-dehydro-4-deoxyglucarate dehydratase (EC 4.2.1.41)
  kgsD (BLi00285): Ketoglutarate semialdehyde dehydrogenase (EC 1.2.1.26)
  gudP (BLi00286): Glucarate/galactarate transporter
  gudD (BLi00287): Glucarate dehydratase (EC 4.2.1.40)
  gudR (BLi00288): Transcriptional regulator for glucarate/galactarate utilization, GntR family
  garD (BLi00289): D-galactarate dehydratase (EC 4.2.1.42)

Biological process: Glucarate utilization; Galactarate utilization
Regulator family: GntR/Others
Regulator locus tag: BLi00288
Regulog: GudR - Bacillales
